Imipenem (INN)
KEGG drug D04515
Also called: Imipenem anhydrous

Properties
  Formula: C12H17N3O4S
  Exact mass: 299.0940
  Mol weight: 299.35

Efficacy
  Antibacterial, Cell wall biosynthesis inhibitor

Targets
  penicillin binding protein

Pathways of the targets
  Peptidoglycan biosynthesis (ko00550)

Class
  Antibacterial
  DG01710  beta-Lactam antibiotic
  DG01713  Penicillin skeleton group
  DG01458  Carbapenem

Classification
  Drug groups > Antibacterial > DG01710  beta-Lactam antibiotic > DG01713  Penicillin skeleton group > DG01458  Carbapenem > DG01212  Imipenem
  Antimicrobials > Antibacterials > Cell wall biosynthesis inhibitor, beta-lactam > Carbapenem

Comment
  beta-Lactam, carbapenem
  Same as: C06665
  Chemical structure group: DG01212

Cross-references
  CAS: 64221-86-9
  PubChem: 51091233
  ChEBI: 471744
  LigandBox: D04515
  NIKKAJI: J32.525B
